Regulon: LiaR regulon
Organism: Bacillus pumilus SAFR-032
Source: RegPrecise 3
Regulator type: Transcription factor
Regulation mode: activator
Size: 6 genes in 1 operons
Method: comparative genomics reconstruction; positions are relative to the first gene's start codon
Biological process: Cell wall-active antibiotics stress response
Effector: LiaS, sensor histidine kinase (bacitracin, nisin, ramoplanin, vancomycin)
Regulator family: OmpR
Regulator locus tag: BPUM_2963
Regulog: LiaR - Bacillales

Regulated operons:
Operon liaI-liaH-liaG-liaF-liaS-liaR
  Site: TTACGACTCTGGTCGCAA at -100 (score 4.6)
  liaI (BPUM_2968): Predicted membrane protein LiaI
  liaH (BPUM_2967): Protein LiaH, similar to phage shock protein A
  liaG (BPUM_2966): Conserved membrane protein LiaG
  liaF (BPUM_2965): Inhibitor of LiaR-dependent gene expression LiaF
  liaS (BPUM_2964): Two-component sensor histidine kinase sensing cell wall stress
  liaR (BPUM_2963): Two component transcriptional regulator, LuxR family
